Organism: Rattus norvegicus
Specific function: Proton-coupled amino-acid transporter that mediates the transmembrane transport of L-histidine and some di- and tripeptides from inside the lysosome to the cytosol, and plays a key role in innate immune response (PubMed:9092568). Able to transport a variety of di- and tripeptides, including carnosine and some peptidoglycans (By similarity). Transporter activity is pH-dependent and maximized in the acidic lysosomal environment (PubMed:9092568). Involved in the detection of microbial pathogens by toll-like receptors (TLRs) and NOD-like receptors (NLRs), probably by mediating transport of bacterial peptidoglycans across the endolysosomal membrane: catalyzes the transport of certain bacterial peptidoglycans, such as muramyl dipeptide (MDP), the NOD2 ligand, and L-alanyl-gamma-D-glutamyl-meso-2,6-diaminoheptanedioate (tri-DAP), the NOD1 ligand. Required for TLR7, TLR8 and TLR9-mediated type I interferon (IFN-I) productions in plasmacytoid dendritic cells (pDCs). Independently of its transporter activity, also promotes the recruitment of innate immune adapter TASL to endolysosome downstream of TLR7, TLR8 and TLR9: TASL recruitment leads to the specific recruitment and activation of IRF5 (By similarity). Required for isotype class switch recombination to IgG2c isotype in response to TLR9 stimulation. Required for mast cell secretory-granule homeostasis by limiting mast cell functions and inflammatory responses (By similarity).
Domains: PTR2 (PF00854)

Associated metabolites
Tripeptide

Gene Ontology
Biological process: innate immune response; protein transport; positive regulation of innate immune response; positive regulation of toll-like receptor 9 signaling pathway; dipeptide import across plasma membrane; histidine transport; L-histidine transmembrane export from vacuole; mast cell homeostasis; peptidoglycan transport; positive regulation of nucleotide-binding oligomerization domain containing 1 signaling pathway; positive regulation of nucleotide-binding oligomerization domain containing 2 signaling pathway; positive regulation of toll-like receptor 7 signaling pathway; positive regulation of toll-like receptor 8 signaling pathway; regulation of isotype switching to IgG isotypes; regulation of nucleotide-binding oligomerization domain containing signaling pathway
Cellular component: early endosome membrane; endosome membrane; lysosomal membrane; endolysosome membrane; integral component of endosome membrane; integral component of lysosomal membrane
Molecular function: dipeptide transmembrane transporter activity; L-histidine transmembrane transporter activity; peptide:proton symporter activity; peptidoglycan transmembrane transporter activity

References
PMID 15489334, PMID 9092568, PMID 11741260

Protein: Solute carrier family 15 member 4 (gene SLC15A4, UniProt O09014, HMDBP13947); also called Peptide/histidine transporter 1, rPHT1